MNXR137081: Itaconate transport via proton symport

Reaction: 2 PMF [side 1] + itaconate [side 1] = 2 PMF [side 2] + itaconate [side 2]
Mass and charge balanced. Transport between compartments.
Compounds:
- PMF (MNXM01; mnx:PMF), H, charge 1, SMILES [H+]
- itaconate (MNXM1747; chebi:17240), C5H4O4, charge -2, SMILES C=C(CC(=O)[O-])C(=O)[O-]

The same reaction in each source database:
- ModelSEED rxn12562 (Itaconate transport via proton symport): 2 H+ [outside] + Itaconate [outside] = 2 H+ [inside] + Itaconate [inside]
